Organism: Homo sapiens
EC: 1.8.1.8
Location: Nucleus; Cytoplasm; cytosol
General function: Involved in antioxidant activity
Specific function: Functions as a redox-dependent negative regulator of the Wnt signaling pathway. May function as a transcriptional regulator. May regulate phosphatase 2A
Domains: AhpC-TSA (PF00578)

Associated metabolites
NAD

Gene Ontology
Function: oxidoreductase activity; antioxidant activity; catalytic activity
Process: cellular process; cellular homeostasis; cell redox homeostasis

References
PMID 14702039, PMID 15489334, PMID 16625196, PMID 16764867

Protein: Nucleoredoxin (gene NXN, UniProt Q6DKJ4, HMDBP08866, locus 17p13.3)